Type: synthetic organic

Targets:
- 5-HT1A receptor [HTR1A] (agonist, partial agonist; pKi 7.1-7.2; human; PMID 9397179, 9303567)
- 5-HT1B receptor [HTR1B] (agonist, partial agonist; pKi 9.0-9.8; human; PMID 9397179, 9303567, 9776361, 8957260, 9548813)
- 5-HT1B receptor [HTR1B] (antagonist; pKi 9.2; human; PMID 10513577)
- 5-HT1D receptor [HTR1D] (agonist, partial agonist; pKi 8.6-9.1; human; PMID 9397179, 9303567, 9776361, 8957260, 9548813)
- 5-HT1D receptor [HTR1D] (antagonist; pKi 8.3-8.6; human; PMID 8967979)
- 5-ht1e receptor [HTR1E] (agonist, partial agonist; pKi 5.4; human; PMID 9303567)
- 5-HT1F receptor [HTR1F] (agonist, partial agonist; pKi 6.4-7.2; human; PMID 9303567, 15900510)
- 5-HT2A receptor [HTR2A] (agonist, full agonist; pKi 7.8; human; PMID 9303567, 9548813)
- 5-HT2B receptor [HTR2B] (agonist, partial agonist; pKi 6.2; human; PMID 9303567)
- 5-HT2C receptor [HTR2C] (agonist, partial agonist; pKi 7.0; human; PMID 9303567)
- 5-HT6 receptor [HTR6] (agonist, partial agonist; pKi 5.8; human; PMID 9303567)

Ligand: GR 127935